Curated chemical-gene interactions, Comparative Toxicogenomics Database
Organism: Mus musculus

The compound results in increased expression of protein:
- Aif1, Bax, Casp3, Casp9, Cybb, Nfkb1, Nos2 (PMID 38823587)

The compound results in increased expression of mRNA:
- Bax, Cybb, Il1b, Nos2, Tnf (PMID 38823587)

The compound results in decreased expression of mRNA:
- Bdnf, Grin1, Grin2a (PMID 38823587)

The compound results in decreased expression of protein:
- Bdnf, Grin1 (PMID 38823587)

The compound results in decreased phosphorylation of protein:
- Mapk14 (PMID 38823587)

Interactions in context:
- the compound inhibits the reaction [3-(2-hydroxy-4-(1,1-dimethylheptyl)phenyl)-4-(3-hydroxypropyl)cyclohexanol binds to CNR1 protein] (PMID 28597570)
- the compound inhibits the reaction [3-(2-hydroxy-4-(1,1-dimethylheptyl)phenyl)-4-(3-hydroxypropyl)cyclohexanol binds to CNR2 protein] (PMID 28597570)

Effects on cell and tissue processes:
- the compound results in decreased auditory behavior (PMID 28597570)
- AM 251 inhibits the reaction [the compound results in decreased auditory behavior] (PMID 28597570)
- the compound results in decreased behavioral response to pain, in Tail (PMID 28597570, 32688070)
- [the compound results in decreased behavioral response to pain] which results in decreased response to heat, in Tail (PMID 32688070)
- AM 251 inhibits the reaction [the compound results in decreased behavioral response to pain], in Tail (PMID 28597570)
- Rimonabant inhibits the reaction [[the compound results in decreased behavioral response to pain] which results in decreased response to heat], in Tail (PMID 32688070)
- the compound results in increased detection of oxidative stress, in Hippocampus (PMID 38823587)
- [the compound results in increased detection of oxidative stress] which results in increased abundance of Malondialdehyde, in Hippocampus (PMID 38823587)
- the compound results in increased heat dissipation (PMID 28597570)
- the compound results in increased heat dissipation, in Body Regions (PMID 28597570)
- AM 251 inhibits the reaction [the compound results in increased heat dissipation], in Body Regions (PMID 28597570)
- the compound results in increased leukocyte migration involved in inflammatory response, in Cerebral Cortex (PMID 38823587)
- the compound affects locomotion involved in locomotory behavior (PMID 28597570)
- the compound results in decreased locomotion involved in locomotory behavior (PMID 32688070, 38823587)
- the compound results in increased neuron apoptotic process, in Hippocampus, Pyramidal Cells (PMID 38823587)
- the compound results in increased neuron apoptotic process, in Cerebral Cortex (PMID 38823587)
- the compound results in decreased reflex, in Ear (PMID 28597570)
- the compound results in decreased reflex, in Cornea (PMID 28597570)
- AM 251 inhibits the reaction [the compound results in decreased reflex], in Ear (PMID 28597570)
- AM 251 inhibits the reaction [the compound results in decreased reflex], in Eye (PMID 28597570)
- the compound affects regulation of mitochondrial membrane potential, in Neurons, Cell Line, Tumor (PMID 28597570)
- the compound affects response to antipsychotic drug, in Head (PMID 32688070)
- the compound results in decreased visual perception (PMID 28597570)
- AM 251 inhibits the reaction [the compound results in decreased visual perception] (PMID 28597570)

Compound: AB-FUBINACA (MeSH C000615602)
